MNXR149689: 2-hydroxyisoflavanone synthase

Reaction: (2R,3S)-2,4',5,7-tetrahydroxyisoflavanone (MNXM2322) + 2 an oxidized flavin (MNXM729100) + H2O (WATER) = 2 a reduced flavin (MNXM728238) + O2 (MNXM735438) + apigenin (MNXM879)
Not balanced or not checked.
Compounds:
- (2R,3S)-2,4',5,7-tetrahydroxyisoflavanone (MNXM2322; metacycM:CPD-3161), C15H12O6, charge 0, SMILES O=C1C2=C(O)C=C(O)C=C2O[C@@H](O)[C@@H]1C1=CC=C(O)C=C1
- an oxidized flavin (MNXM729100; chebi:60531), C12H8N4O2*, charge -1, SMILES [*]N1C2=CC(C)=C(C)C=C2N=C2C(=O)[N-]C(=O)N=C21
- H2O (WATER; mnx:WATER), H2O, charge 0, SMILES [H]O[H]
- a reduced flavin (MNXM728238; chebi:62787), C12H11N4O2*, charge 0, SMILES [*]N1C2=CC(C)=C(C)C=C2NC2=C1NC(=O)NC2=O
- O2 (MNXM735438; chebi:15379), O2, charge 0, SMILES O=O
- apigenin (MNXM879; chebi:58470), C15H9O5, charge -1, SMILES O=C1C=C(C2=CC=C(O)C=C2)OC2=C1C(O)=CC([O-])=C2
EC numbers: 1.14.14.87 (2-hydroxyisoflavanone synthase)

The same reaction in each source database:
- MetaCyc RXN-7750: apigenin + 2 a reduced [NADPH-hemoprotein reductase] + H+ + dioxygen => (2R,3S)-2,4',5,7-tetrahydroxyisoflavanone + 2 an oxidized [NADPH-hemoprotein reductase] + H2O
